8 reactions in ModelSEED biochemistry, ordered through shared intermediates.

1. rxn00723 | Anthranilate:CoA ligase (AMP-forming) | ATP + CoA + Anthranilate <=> PPi + AMP + Anthranilyl-CoA | EC 6.2.1.32; dG'0 -2.8 +/- 0.4 kcal/mol (eQuilibrator)
2. rxn48045 | unnamed reaction | Anthranilyl-CoA + L-Cysteine-Desulfurases <=> CoA + anthraniloyl-PqsD
3. rxn45786 | unnamed reaction | H+ + Malonyl-CoA + anthraniloyl-PqsD <=> CO2 + L-Cysteine-Desulfurases + (2-aminobenzoyl)acetyl-CoA
4. rxn41059 | unnamed reaction | Octanoyl-CoA + L-Cysteine-Desulfurases <=> CoA + Octanoylated-PqsC
5. rxn43406 | unnamed reaction | H+ + (2-aminobenzoyl)acetate + Octanoylated-PqsC <=> CO2 + L-Cysteine-Desulfurases + 1-(2-aminophenyl)decane-1,3-dione
6. rxn46877 | unnamed reaction | 1-(2-aminophenyl)decane-1,3-dione => H2O + 2-heptyl-4(1H)-quinolone
7. rxn22189 | 2-heptyl-3-hydroxy-4(1H)-quinolone synthase | NADH + O2 + 2 H+ + 2-heptyl-4(1H)-quinolone => H2O + NAD + 2-Heptyl-3-hydroxy-quinolone | EC 1.14.13.182
8. rxn44544 | unnamed reaction | H2O + (2-aminobenzoyl)acetyl-CoA => CoA + H+ + (2-aminobenzoyl)acetate | EC 3.1.2.32; dG'0 -7.0 +/- 0.4 kcal/mol (eQuilibrator)

Name of this MetaCyc pathway: 2-heptyl-3-hydroxy-4(1H)-quinolone biosynthesis
Classes: Secondary Metabolite Biosynthesis
Contained in: superpathway of quinolone and alkylquinolone biosynthesis